IES6 (SGD:S000000770)
Organism: Saccharomyces cerevisiae S288C
Type: Gene Ontology causal activity model

Annotated activities:
- IES6 acts causally upstream of or within nucleosome organization [mutant phenotype: PMID 41720950]
Other statements:
- IES6 (contributes to ATP-dependent chromatin remodeler activity) [direct assay: PMID 41720950]
- IES6 (located in nucleus) [high throughput direct assay: PMID 14562095]
- IES6 (part of Ino80 complex) [physical interaction: PMID 24034245]